A KEGG ortholog group

## Pathways
  MAPK signaling pathway - fly (map04013)
  FoxO signaling pathway (map04068)
  Peroxisome (map04146)
  Longevity regulating pathway (map04211)
  Longevity regulating pathway - worm (map04212)
  Longevity regulating pathway - multiple species (map04213)
  Huntington disease (map05016)
  Chemical carcinogenesis - reactive oxygen species (map05208)
  Lipid and atherosclerosis (map05417)

## Diseases
  Diabetic nephropathy (H01456)
  Microvascular complications of diabetes (H02559)

## Functional classification
  Enzymes > 1. Oxidoreductases > 1.15  Acting on superoxide as acceptor > 1.15.1  Acting on superoxide as acceptor (only sub-subclass identified to date) > 1.15.1.1  superoxide dismutase

The ortholog described above: superoxide dismutase, Fe-Mn family
KEGG ortholog K04564
Symbol: SOD2
EC: 1.15.1.1

## Genes in model organisms
  Homo sapiens (human): SOD2
  Mus musculus (house mouse): Sod2
  Drosophila melanogaster (fruit fly): Sod2
  Caenorhabditis elegans (nematode): sod-3, sod-2
  Saccharomyces cerevisiae (budding yeast): MRP1, SOD2, RSM26
  Arabidopsis thaliana (thale cress): MSD1, AT3G56350, FSD1, FSD3, FSD2
  Escherichia coli K-12 MG1655: sodB, sodA
  Bacillus subtilis subsp. subtilis 168: sodF, sodA
  Rattus norvegicus (rat): Sod2
  Danio rerio (zebrafish): sod2
  Schizosaccharomyces pombe (fission yeast): SPOM_SPBC16A3.14, sod2
  Oryza sativa japonica (Japanese rice): OsJ_18067, OsJ_19901, 4340091
  Mycobacterium tuberculosis H37Rv: sodA
  Pseudomonas aeruginosa PAO1: sodB, sodM
  Synechocystis sp. PCC 6803: sodB

## Cross-references
  COG: COG0605
  GO: 0008384

## References
  St Clair DK and Holland JC. Complementary DNA encoding human colon cancer manganese superoxide dismutase and the expression of its gene in human cells. Cancer Res 51:939-43 (1991) PMID:1988135
  Das KC and Muniyappa H. Age-dependent mitochondrial energy dynamics in the mice heart: role of superoxide dismutase-2. Exp Gerontol 48:947-59 (2013) doi:10.1016/j.exger.2013.06.002
